MetaCyc pathway: superpathway of oleoresin turpentine biosynthesis

15 reactions in ModelSEED biochemistry, ordered through shared intermediates.

1. rxn01471 | geranyldiphosphate diphosphate-lyase (myrcene-forming) | Geranyldiphosphate => PPi + Myrcene | EC 4.2.3.15
2. rxn01473 | geranyl-diphosphate diphosphate-lyase [cyclizing; (4S)-limonene-forming] | Geranyldiphosphate => PPi + Limonene | EC 4.2.3.16
3. rxn04018 | geranyl-diphosphate diphosphate-lyase [cyclizing, (-)-alpha-pinene-forming] | Geranyldiphosphate => PPi + alpha-Pinene | EC 4.2.3.119
4. rxn04019 | geranyl-diphosphate diphosphate-lyase [cyclizing, (-)-beta-pinene-forming] | Geranyldiphosphate => PPi + beta-Pinene | EC 4.2.3.120
5. rxn12181 | (2E,6E)-Farnesyl-diphosphate diphosphate-lyase (gamma-humulene-forming) | Farnesyldiphosphate => PPi + gamma-Humulene | EC 4.2.3.56
6. rxn12182 | (2E,6E)-Farnesyl-diphosphate diphosphate-lyase (caryophyllene-forming) | Farnesyldiphosphate => PPi + Caryophyllene | EC 4.2.3.57
7. rxn12183 | (2E,6E)-Farnesyl-diphosphate diphosphate-lyase (longifolene-forming) | Farnesyldiphosphate <=> PPi + Longifolene | EC 4.2.3.58
8. rxn14233 | (2E,6E)-farnesyl-diphosphate diphosphate-lyase [(E)-alpha-bisabolene-forming] | H2O + Farnesyldiphosphate => PPi + Levomenol | EC 4.2.3.38
9. rxn16458 | (2E,6E)-farnesyl-diphosphate diphosphate-lyase [(+)-delta-selinene-forming] | Farnesyldiphosphate => PPi + (+)-delta-Selinene | EC 4.2.3.76
10. rxn16808 | geranyl-diphosphate diphosphate-lyase (cyclizing; tricyclene-forming) | Geranyldiphosphate <=> PPi + Tricyclene | EC 4.2.3.105
11. rxn16810 | geranyl-diphosphate diphosphate-lyase [cyclizing, (+)-car-3-ene-forming] | Geranyldiphosphate => PPi + (+)-3-Carene | EC 4.2.3.107
12. rxn16818 | geranyl-diphosphate diphosphate-lyase [cyclizing, (-)-camphene-forming] | Geranyldiphosphate <=> PPi + (-)-Comphene | EC 4.2.3.117
13. rxn24055 | (-)-beta-phellandrene synthase | Geranyldiphosphate => PPi + (-)-beta-Phellandrene | EC 4.2.3.52
14. rxn25009 | (2E,6E)-farnesyl-diphosphate diphosphate-lyase (alpha-longipinene-forming) | Farnesyldiphosphate <=> PPi + alpha-longipinene | EC 4.2.3.80
15. rxn39895 | (2E,6E)-farnesyl-diphosphate diphosphate-lyase [(E)-alpha-bisabolene-forming] | Farnesyldiphosphate => PPi + (E)-alpha-Bisabolene | EC 4.2.3.38

Classes: Terpenoid Biosynthesis; Secondary Metabolite Biosynthesis

Contains: 3-carene biosynthesis; oleoresin monoterpene volatiles biosynthesis; oleoresin sesquiterpene volatiles biosynthesis